Organism: Pseudomonas aeruginosa PAO1
Location: Cytoplasmic Membrane
General function: transport, polysaccharide biosynthetic process

Gene Ontology:
Component: integral component of membrane
Process: transport; polysaccharide biosynthetic process

Protein: hypothetical protein (PA4820)